# Erythromycin 2'-acetate
KEGG compound C21595
Also called: 2'-Acetylerythromycin; 2'-O-Acetylerythromycin A

[Properties]
* Formula: C39H69NO14
* Exact mass: 775.4718
* Mol weight: 775.96

[Classification]
* Lipids > PK  Polyketides > PK04 Macrolides and lactone polyketides
* Prodrugs [br08324.html]

[Cross-references]
* CAS: 992-69-8
* PubChem: 340125654
